Rpl14: innate immunity interactions
Curated in InnateDB. Organism: Mus musculus.

Eed physically associates with Rpl14 (physical association). coimmunoprecipitation, stem cell, embryo, PMID 24457600